Caption: Hypothetical model of SlARF4 participation in ABA signal transduction pathway to regulate resistance to water deficit in tomato plants.
Paper: Knockout of Auxin Response Factor SlARF4 Improves Tomato Resistance to Water Deficit. Mengyi Chen, et al. Int J Mol Sci. 2021 Apr;22(7):3347. PMC8037468, F6
Pathway figure: SlARF4 participation in ABA signal transduction pathway to regulate resistance to water deficit in tomato plants
